EC 2.5.1.16: spermidine synthase (BRENDA) (part 1 of 4)
Reaction: S-adenosyl 3-(methylthio)propylamine + putrescine = S-methyl-5'-thioadenosine + spermidine
Class: Transferases > Transferring alkyl or aryl groups, other than methyl groups > Transferring alkyl or aryl groups, other than methyl groups (only sub-subclass identified to date)
Synonyms: aminopropyltransferase, aminopropyltransferase spermidine synthase, MdSPDS1, PAPT, PgSPD, putrescine aminopropyltransferase, Spd synthase, SPDS, SPDS2, SPDSYN, spe-sdh, spe3, SpeE, spermidine synthase, spermidine synthase 1, spermidine synthetase, Spm synthase, SpSyn, synthase, spermidine
BRENDA pathways: polyamine pathway
KEGG pathways: Arginine and proline metabolism; Cysteine and methionine metabolism; Glutathione metabolism
MetaCyc pathways: aminopropylcadaverine biosynthesis; spermidine biosynthesis I; spermine biosynthesis; superpathway of polyamine biosynthesis II

Yamanoha, B.; Cohen, S.S. S-Adenosylmethionine decarboxylase and spermidine synthase from Chineses cabbage (1985), Plant Physiol., 78, 784-790.
Organisms: Brassica rapa subsp. pekinensis
Protein: Chinese cabbage, var Pak Choy
Specific activity: 1.07 µmol/min/mg
Source tissue: leaf (protoplasts from healthy or turnip yellow mosaic virus infected leaves)
Molecular weight: 81000 Da (gel filtration)
Temperature optimum: 28 °C (assay at)
Storage: 4ºC, unstable
Purification: ammonium sulfate fractionation, affinity chromatography and gel filtration, 1900fold purified

Tabor, H.; Tabor, C.W. Biosynthesis and metabolism of 1,4-diaminobutane, spermidine, spermine, and related amines (1972), Adv. Enzymol. Relat. Areas Mol. Biol., 36, 203-268.
Organisms: Escherichia coli, Neurospora crassa, Rattus norvegicus, Saccharomyces cerevisiae
Protein: W strain [Escherichia coli]
Natural substrates and products: S-adenosyl-3-methylthio-1-propylamine + 1,4-diaminobutane -> 5'-methylthioadenosine + spermidine [Escherichia coli, Rattus norvegicus, Saccharomyces cerevisiae, Neurospora crassa]
Substrates and products: S-adenosyl-(5')-3-methylthio-1-propylamine + 1,4-diaminobutane -> 5'-methylthioadenosine + spermidine [Escherichia coli, Rattus norvegicus, Saccharomyces cerevisiae, Neurospora crassa]; S-adenosyl-3-methylthio-1-propylamine + 1,5-diaminopentane -> 5'-methylthioadenosine + N-(3-aminopropyl)-1,5-diaminopentane [Rattus norvegicus, Saccharomyces cerevisiae, Neurospora crassa]; S-adenosyl-3-methylthio-1-propylamine + 1,5-diaminopentane -> 5'-methylthioadenosine + N-(3-aminopropyl)-1,5-diaminopentane (cadaverine) [Escherichia coli]
Cofactors: no cofactor requirement [Escherichia coli, Rattus norvegicus, Saccharomyces cerevisiae, Neurospora crassa]
Metals and ions: no metal ion requirement [Escherichia coli, Rattus norvegicus, Saccharomyces cerevisiae, Neurospora crassa]
Inhibitors (-): 5'-methylthioadenosine (W strain) [Escherichia coli]; 5'-methylthioadenosine [Rattus norvegicus]; spermidine (W strain) [Escherichia coli]; spermidine [Neurospora crassa, Rattus norvegicus, Saccharomyces cerevisiae]; sulfhydryl reagents (W strain) [Escherichia coli]
Source tissue: brain [Rattus norvegicus]; liver [Rattus norvegicus]
Molecular weight: 73000 Da [Rattus norvegicus]; 73000 Da (W strain) [Escherichia coli]
pH optimum: 10.3 (W strain) [Escherichia coli]
Purification: partial [Rattus norvegicus]

Pegg, A.E.; Shuttleworth, K.; Hibasami, H. Specificity of mammalian spermidine synthase and spermine synthase (1981), Biochem. J., 197, 315-320.
Organisms: Rattus norvegicus
Natural substrates and products: S-adenosyl-3-methylthio-1-propylamine + 1,4-diaminobutane -> 5'-methylthioadenosine + spermidine (i.e. S-adenosylmethioninamine or decarboxylated S-adenosylmethionine + putrescine, involved in polyamine biosynthetic pathway)
Substrates and products: S-adenosyl-(5')-3-methylthio-1-propylamine + 1,4-diaminobutane -> 5'-methylthioadenosine + spermidine; S-adenosyl-3-methylthio-1-propylamine + 1,3-diaminopentane -> ? (poor substrate); S-adenosyl-3-methylthio-1-propylamine + 1,5-diaminopentane -> 5'-methylthioadenosine + N-(3-aminopropyl)-1,5-diaminopentane
Source tissue: prostate gland
Temperature optimum: 37 °C (assay at)

Hannonen, P.; Jไnne, J.; Raina, A. Partial purification and characterization of spermine synthase from rat brain (1972), Biochim. Biophys. Acta, 289, 225-231.
Organisms: Rattus norvegicus, Rattus norvegicus Wistar
Natural substrates and products: S-adenosyl-3-methylthio-1-propylamine + 1,4-diaminobutane -> 5'-methylthioadenosine + spermidine [Rattus norvegicus, Rattus norvegicus Wistar]
Substrates and products: S-adenosyl-(5')-3-methylthio-1-propylamine + 1,4-diaminobutane -> 5'-methylthioadenosine + spermidine [Rattus norvegicus, Rattus norvegicus Wistar]
Source tissue: brain [Rattus norvegicus]

Coward, J.K.; Anderson, G.L.; Tang, K.C. Aminopropyltransferase substrates and inhibitors (1983), Methods Enzymol., 94, 286-294.
Organisms: Rattus norvegicus
Natural substrates and products: S-adenosyl-3-methylthio-1-propylamine + 1,4-diaminobutane -> 5'-methylthioadenosine + spermidine
Substrates and products: S-adenosyl-(5')-3-methylthio-1-propylamine + 1,4-diaminobutane -> 5'-methylthioadenosine + spermidine (synthetic diamines are substrates too)

Pegg, A.E. Inhibition of aminopropyltransferases (1983), Methods Enzymol., 94, 294-297.
Organisms: Rattus norvegicus
Natural substrates and products: S-adenosyl-3-methylthio-1-propylamine + 1,4-diaminobutane -> 5'-methylthioadenosine + spermidine
Substrates and products: S-adenosyl-(5')-3-methylthio-1-propylamine + 1,4-diaminobutane -> 5'-methylthioadenosine + spermidine; S-adenosyl-3-methylthio-1-propylamine + 1,5-diaminopentane -> 5'-methylthioadenosine + N-(3-aminopropyl)-1,5-diaminopentane
Inhibitors (-): 5'-ethylthioadenosine (strong); 5'-methylthioadenosine (strong); 5'-methylthiotubercidin (in vivo and in vitro, strong); alpha,omega-Diamines (with 3 carbon atoms, at 0.25 mM, not at 2.5 mM substrate concentration); cadaverine; Cyclohexylamine; polyamines; S-5'-Deoxyadenosyl(5')-2-methylthioethylamine (prostate); S-Adenosyl-1,8-diamino-3-methylthiooctane (less efficient than the thioether); S-Adenosyl-1,8-diamino-3-thiooctane (prostate); S-Adenosyl-3-thiopropylamine sulfone; S-Adenosyl-4-methylthiobutyric acid; S-Adenosyl-L-homocysteine sulfone

Kajander, E.O.; Kauppinen, L.I.; Pajula, R.L.; Karkola, K.; Eloranta, T.O. Purification and partial characterization of human polyamine synthases (1989), Biochem. J., 259, 879-886.
Organisms: Bos taurus, Homo sapiens, Rattus norvegicus
Reaction and mechanism: S-adenosyl 3-(methylsulfanyl)propylamine + putrescine = S-methyl-5'-thioadenosine + spermidine (Michaelis-Menten kinetics) [Homo sapiens]
Inhibitors (-): 5'-methylthioadenosine [Bos taurus, Homo sapiens, Rattus norvegicus]
KM: 0.007 mM for S-adenosyl-3-methylthio-1-propylamine (pH 7.4, 37ºC, spleen) [Homo sapiens]; 0.08 mM for 1,4-diaminobutane (pH 7.4, 37ºC, spleen) [Homo sapiens]
Specific activity: 0.66 µmol/min/mg [Homo sapiens]
Localisation: cytosol [Homo sapiens, Bos taurus]
Source tissue: brain [Homo sapiens, Rattus norvegicus, Bos taurus]; kidney [Homo sapiens, Rattus norvegicus]; lung [Homo sapiens]; tissue distribution [Homo sapiens, Rattus norvegicus]; pancreas [Homo sapiens, Rattus norvegicus]; placenta [Homo sapiens]; spleen [Homo sapiens]
Subunits: dimer [Rattus norvegicus, Bos taurus]; dimer (2 * 35000, SDS-PAGE) [Homo sapiens]
Molecular weight: 35000 Da (2 * 35000, SDS-PAGE) [Homo sapiens]; 62000 Da (spleen, pore gradient gel electrophoresis) [Homo sapiens]; 62000 Da (brain, pore gradient gel electrophoresis) [Bos taurus]
pH optimum: pI 5.1, in spleen [Homo sapiens]
Temperature optimum: 37 °C (assay at) [Homo sapiens, Rattus norvegicus, Bos taurus]
Storage: -80ºC, 20% glycerol, rapid loss of activity in pancreas preparations [Homo sapiens]; -80ºC, 20% glycerol, stable for spleen tissue enzyme during storage and freeze-thawings [Homo sapiens]
Purification: affinity chromatography [Bos taurus]; ammonium sulfate fractionation, chromatography on DEAE-Cellulose, affinity chromatography, 8700fold purified [Homo sapiens]

Hibasami, H.; Borchardt, R.T.; Chen, S.Y.; Coward, J.K.; Pegg, A.E. Studies of inhibition of rat spermidine synthase and spermine synthase (1980), Biochem. J., 187, 419-428.
Organisms: Rattus norvegicus, Rattus norvegicus Sprague Dawley, Rattus norvegicus Sprague-Dawley
Protein: male Sprague Dawley strain [Rattus norvegicus, Rattus norvegicus Sprague Dawley]
Natural substrates and products: S-adenosyl-3-methylthio-1-propylamine + 1,4-diaminobutane -> 5'-methylthioadenosine + spermidine [Rattus norvegicus]
Substrates and products: S-adenosyl-3-thiopropylamine sulfone + 1,4-diaminobutane -> ? [Rattus norvegicus]; S-adenosyl-3-thiopropylamine sulfoxide + 1,4-diaminobutane -> ? [Rattus norvegicus, Rattus norvegicus Sprague-Dawley, Rattus norvegicus Sprague Dawley]; S-adenosyl-L-ethionine + 1,4-diaminobutane -> ? [Rattus norvegicus, Rattus norvegicus Sprague-Dawley, Rattus norvegicus Sprague Dawley]; S-adenosyl-L-homocysteine sulfone + 1,4-diaminobutane -> ? [Rattus norvegicus, Rattus norvegicus Sprague-Dawley, Rattus norvegicus Sprague Dawley]; S-adenosyl-L-methionine + 1,4-diaminobutane -> ? [Rattus norvegicus, Rattus norvegicus Sprague-Dawley, Rattus norvegicus Sprague Dawley]
Inhibitors (-): 5'-ethylthioadenosine [Rattus norvegicus]; 5'-methylthioadenosine [Rattus norvegicus]; 5'-methylthiotubercidin [Rattus norvegicus]; S-adenosyl-L-homocysteine [Rattus norvegicus]; S-Adenosyl-4-methylthiobutyric acid [Rattus norvegicus]; S-adenosyl-L-ethionine [Rattus norvegicus]; S-Adenosyl-L-homocysteine sulfone [Rattus norvegicus]; S-adenosyl-L-methionine [Rattus norvegicus]; S-Tubercidinylmethionine [Rattus norvegicus]; Substrate and product analogues (overview) [Rattus norvegicus]; Sulfoxide and sulfone derivatives of decarboxylated S-adenosyl-L-homocysteine [Rattus norvegicus]
Specific activity: 0.055 µmol/min/mg [Rattus norvegicus]
Source tissue: prostate gland [Rattus norvegicus]
Temperature optimum: 37 °C (assay at) [Rattus norvegicus]

Sindhu, R.K.; Cohen, S.S. Propylaminetransferases in chinese cabbage leaves (1984), Plant Physiol., 74, 645-649.
Organisms: Brassica rapa subsp. pekinensis, Spinacia oleracea
Protein: Chinese cabbage, var Pak Choy [Brassica rapa subsp. pekinensis]; spinach [Spinacia oleracea]
Substrates and products: S-adenosyl-(5')-3-methylthio-1-propylamine + 1,4-diaminobutane -> 5'-methylthioadenosine + spermidine (the reaction is linear from 1 to 10 nmol of spermidine) [Brassica rapa subsp. pekinensis]
Inhibitors (-): 5'-deoxy-5'-methylthioadenosine (weak) [Brassica rapa subsp. pekinensis]; 5'-deoxy-5'-methylthiotubercidine (weak) [Brassica rapa subsp. pekinensis]; Cyclohexylamine (strong) [Brassica rapa subsp. pekinensis]; S-adenosyl-(5')-3-methylthio-1-propylamine (at concentrations above 0.05 mM) [Brassica rapa subsp. pekinensis]; S-Adenosyl-1,8-diamino-3-thiooctane (transition-state analogue, potent inhibition) [Brassica rapa subsp. pekinensis]
KM: 0.0067 mM for S-adenosyl-3-methylthio-1-propylamine (pH 8.8, 37ºC, crude extracts) [Brassica rapa subsp. pekinensis]; 0.0067 mM for S-adenosyl-3-methylthio-1-propylamine (pH 7.4, 37ºC, partially purified enzyme) [Brassica rapa subsp. pekinensis]; 0.032 mM for 1,4-diaminobutane (pH 8.8, 37ºC, crude extracts) [Brassica rapa subsp. pekinensis]; 0.032 mM for 1,4-diaminobutane (pH 7.4, 37ºC, partially purified enzyme) [Brassica rapa subsp. pekinensis]
Source tissue: leaf [Spinacia oleracea, Brassica rapa subsp. pekinensis]
Molecular weight: 81000 Da (gel filtration) [Brassica rapa subsp. pekinensis]
pH optimum: 8.8 (in Gly-NaOH buffer) [Brassica rapa subsp. pekinensis]
pH range: rapidly inactivated at pH more than 9.0 in Gly-NaOH buffer. The activity of the enzyme is generally lower in Tris buffer than in Gly-NaOH buffer [Brassica rapa subsp. pekinensis]
Temperature optimum: 37 °C (assay at) [Spinacia oleracea, Brassica rapa subsp. pekinensis]
Stability: dialysis against glycine-NaOH buffer, pH 8.8 inactivates [Brassica rapa subsp. pekinensis]; DTT and/or EDTA do not stabilize [Brassica rapa subsp. pekinensis]; very labile in crude extracts [Brassica rapa subsp. pekinensis]
Storage: -20ºC, 30% loss of activity in 1 month, after final filtration through Sephadex [Brassica rapa subsp. pekinensis]; -20ºC, stable for at least 3 months after acetone precipitation [Brassica rapa subsp. pekinensis]
Purification: ammonium sulfate fractionation, acetone precipitation and chromatography on Sephadex G-100, 160fold purified [Brassica rapa subsp. pekinensis]

Raina, A.; Pajula, R.L.; Eloranta, T. A rapid assay method for spermidine and spermine synthases. Distribution of polyamine-synthesizing enzymes and methionine adenosyltransferase in rat tissues (1976), FEBS Lett., 67, 252-255.
Organisms: Rattus norvegicus, Rattus norvegicus Wistar
Protein: Wistar strain [Rattus norvegicus, Rattus norvegicus Wistar]
Natural substrates and products: S-adenosyl-3-methylthio-1-propylamine + 1,4-diaminobutane -> 5'-methylthioadenosine + spermidine [Rattus norvegicus, Rattus norvegicus Wistar]
Substrates and products: S-adenosyl-(5')-3-methylthio-1-propylamine + 1,4-diaminobutane -> 5'-methylthioadenosine + spermidine [Rattus norvegicus, Rattus norvegicus Wistar]
Source tissue: tissue distribution [Rattus norvegicus]; pancreas [Rattus norvegicus]; prostate gland [Rattus norvegicus]; small intestine [Rattus norvegicus]; uterus [Rattus norvegicus]
Temperature optimum: 37 °C (assay at) [Rattus norvegicus]

Shirahata, A.; Takahashi, N.; Beppu, T.; Hosoda, H.; Samejima, K. Effects of inhibitors of spermidine synthase and spermine synthase on polyamine synthesis in rat tissues (1993), Biochem. Pharmacol., 45, 1897-1903.
Organisms: Rattus norvegicus
Natural substrates and products: S-adenosyl-3-methylthio-1-propylamine + 1,4-diaminobutane -> 5'-methylthioadenosine + spermidine
Substrates and products: S-adenosyl-(5')-3-methylthio-1-propylamine + 1,4-diaminobutane -> 5'-methylthioadenosine + spermidine
Inhibitors (-): exo-2-aminonorbornane (potent and selective, 98% inhibition at 0.1 mM in the presence of 1 mM of putrescine); trans-4-Methylcyclohexylamine (potent and selective, 98% inhibition at 0.1 mM in the presence of 1 mM of putrescine, in vitro. In vivo, intraperitoneal administration causes effective decrease in spermidine content in prostate, and oral administration causes 28%, 21% and 33% decrease in spermidine content in prostate, liver and kidney, respectively)
Source tissue: brain; kidney; liver; prostate gland

Lee, S.H.; Cho, Y.D. A new assay method for spermidine and spermine synthases using antibody against MTA (1997), J. Biochem. Mol. Biol., 30, 443-447.
Organisms: Glycine max, Rattus norvegicus
Protein: soybean [Glycine max]
Natural substrates and products: S-adenosyl-3-methylthio-1-propylamine + 1,4-diaminobutane -> 5'-methylthioadenosine + spermidine [Rattus norvegicus, Glycine max]
Substrates and products: S-adenosyl-(5')-3-methylthio-1-propylamine + 1,4-diaminobutane -> 5'-methylthioadenosine + spermidine [Rattus norvegicus, Glycine max]
Source tissue: brain [Rattus norvegicus]; kidney [Rattus norvegicus]; liver [Rattus norvegicus]; seed (1 day old, maximum activity) [Glycine max]

Shirahata, A.; Morohoshi, T.; Samejima, K. trans-4-Methylcyclohexylamine, a potent new inhibitor of spermidine synthase (1988), Chem. Pharm. Bull., 36, 3220-3222.
Organisms: Sus scrofa
Protein: pig
Natural substrates and products: S-adenosyl-3-methylthio-1-propylamine + 1,4-diaminobutane -> 5'-methylthioadenosine + spermidine
Substrates and products: S-adenosyl-(5')-3-methylthio-1-propylamine + 1,4-diaminobutane -> 5'-methylthioadenosine + spermidine
Inhibitors (-): Cyclohexylamine (50% inhibition at 0.0081 mM, competitive with 1,4-diaminobutane); S-Adenosyl-1,8-diamino-3-thiooctane (50% inhibition at 0.0025 mM); trans-4-Methylcyclohexylamine (potent, 50% inhibition at 0.0017 mM, competitive with 1,4-diaminobutane)
Ki: 0.00004 mM for trans-4-Methylcyclohexylamine

Bitonti, A.J.; Kelly, S.E.; McCann, P.P. Characterization of spermidine synthase from Trypanosoma brucei brucei (1984), Mol. Biochem. Parasitol., 13, 21-28.
Organisms: Trypanosoma brucei brucei
Natural substrates and products: S-adenosyl-3-methylthio-1-propylamine + 1,4-diaminobutane -> 5'-methylthioadenosine + spermidine
Substrates and products: S-adenosyl-(5')-3-methylthio-1-propylamine + 1,4-diaminobutane -> 5'-methylthioadenosine + spermidine
Inhibitors (-): Cyclohexylamine (in vitro, 50% inhibition at 0.015 mM, competitive with 1,4-diaminobutane); S-Adenosyl-1,8-diamino-3-thiooctane (potent, 50% inhibition at 0.025 mM)
Molecular weight: 74000 Da (gel filtration and sucrose density gradient centrifugation)

Sarhan, S.; Dezeure, F.; Seiler, N. Putrescine derivatives as substrates of spermidine synthase (1987), Int. J. Biochem., 19, 1037-1047.
Organisms: Bos taurus, Rattus norvegicus
Natural substrates and products: S-adenosyl-3-methylthio-1-propylamine + 1,4-diaminobutane -> 5'-methylthioadenosine + spermidine [Rattus norvegicus, Bos taurus]
Substrates and products: S-adenosyl-(5')-3-methylthio-1-propylamine + 1,4-diamino-2-butene -> ? [Bos taurus]; S-adenosyl-(5')-3-methylthio-1-propylamine + 1,4-diaminobutane -> 5'-methylthioadenosine + spermidine [Rattus norvegicus]; S-adenosyl-(5')-3-methylthio-1-propylamine + 1,4-diaminobutane -> 5'-methylthioadenosine + spermidine (derivatives of 1,4-diaminobutane are substrates too. Substitution of 1,4-diaminobutane in the immediate vicinity of an amino group produces weak substrates, whereas substituents in the 2-position are tolerated) [Bos taurus]; S-adenosyl-(5')-3-methylthio-1-propylamine + 1,4-diaminobutane -> ? [Bos taurus]; S-adenosyl-(5')-3-methylthio-1-propylamine + 1-methyl-1,4-butanediamine -> ? [Bos taurus]; S-adenosyl-(5')-3-methylthio-1-propylamine + 2,2-difluoro-1,4-diaminobutane -> ? [Bos taurus]; S-adenosyl-(5')-3-methylthio-1-propylamine + 2-chloro-1,4-diaminobutane -> ? [Bos taurus]; S-adenosyl-(5')-3-methylthio-1-propylamine + 2-hydroxy-1,4 butanediamine -> ? [Bos taurus]; S-adenosyl-(5')-3-methylthio-1-propylamine + 2-methyl-1,4-diaminobutane -> ? [Bos taurus]; S-adenosyl-(5')-3-methylthiopropylamine + 1,4-diaminobutane -> ? [Rattus norvegicus]; S-adenosyl-3-butylthio-1-propylamine + 1,4-diaminobutane -> ? (prostate enzyme) [Rattus norvegicus]; S-adenosyl-3-ethylthio-1-propylamine + 1,4-diaminobutane -> ? [Bos taurus]; S-adenosyl-3-ethylthio-1-propylamine + 1,4-diaminobutane -> ? (prostate enzyme) [Rattus norvegicus]; S-adenosyl-3-propylthio-1-propylamine + 1,4-diaminobutane -> ? [Bos taurus]; S-adenosyl-3-propylthio-1-propylamine + 1,4-diaminobutane -> ? (prostate enzyme) [Rattus norvegicus]; S-adenosyl-5',1-methyl-3-methylthiopropylamine + 1,4-diaminobutane -> ? (prostate enzyme) [Rattus norvegicus]; S-adenosyl-5',1-methyl-3-methylthiopropylamine + 1,4-diaminobutane -> ? (brain enzyme) [Bos taurus]
Source tissue: brain [Rattus norvegicus, Bos taurus]

Raina, A.; Hyvönen, T.; Eloranta, T.; Voutilainen, M.; Samejima, K.; Yamanoha, B. Polyamine synthesis in mammalian tissues. Isolation and characterization of spermidine synthase from bovine brain (1984), Biochem. J., 219, 991-1000.
Organisms: Bos taurus
Reaction and mechanism: S-adenosyl 3-(methylsulfanyl)propylamine + putrescine = S-methyl-5'-thioadenosine + spermidine (random order or ordered mechanism in which both substrates bind before the release of the products)
Natural substrates and products: S-adenosyl-3-methylthio-1-propylamine + 1,4-diaminobutane -> 5'-methylthioadenosine + spermidine
Substrates and products: S-adenosyl-(5')-3-methylthio-1-propylamine + 1,4-diaminobutane -> 5'-methylthioadenosine + spermidine (analogues of decarboxylated S-adenosylmethionine act as propylamine donors); S-adenosyl-(5')-3-methylthio-1-propylamine + 1,6-diaminohexane -> ? (1% the reaction rate than with 1,4-diaminobutane); S-adenosyl-3-carboxymethylthio-1-propylamine + 1,4-diaminobutane -> ?; S-adenosyl-3-ethylthio-1-propylamine + 1,4-diaminobutane -> ?; S-adenosyl-3-methylthio-1-propylamine + 1,5-diaminopentane -> 5'-methylthioadenosine + N-(3-aminopropyl)-1,5-diaminopentane (6% the reaction rate than with 1,4-diaminobutane); S-adenosyl-3-propylthio-1-propylamine + 1,4-diaminobutane -> ?
Inhibitors (-): 1,3-diaminopropane (34% inhibition); 1,6-diaminohexane (23% inhibition); 5'-ethylthioadenosine; 5'-methylthioadenosine (non-competitive, mixed type inhibition); cadaverine (26-39% inhibition); N,N'-Bis-(2-aminoethyl)propane-1,3-diamine (strong, 52% inhibition); S-Adenosyl(5')-2-methylthioethylamine; spermidine (not competitive, mixed type inhibition); triethylenetetramine (39% inhibition)
KM: kinetic study; 0.0003 mM for S-adenosyl-3-methylthio-1-propylamine (pH 7.4, 37ºC); 0.04 mM for 1,4-diaminobutane (pH 7.4, 37ºC)
Specific activity: 1.12 µmol/min/mg
Source tissue: brain
Subunits: dimer (2 * 35800, SDS-PAGE)
Molecular weight: 35800 Da (2 * 35800, SDS-PAGE); 70000 Da (SDS-PAGE)
pH optimum: pI 5.22; 9.6 (190% of the activity, taking pH 7 as 100%)
pH range: 6.5-9.8 (about 60% of maximal activity at pH 6.5 and about 85% of maximal activity at pH 9.8)
Temperature optimum: 37 °C (assay at)
Purification: affinity chromatography with S-adenosyl-5'-3-thiopropylamine linked to Sepharose, 11000fold purified

Khomutov, R.M.; Hyvönen, T.; Karvonen, E.; Kauppinen, L.; Paalanen, T.; Paulin, L.; Eloranta, T.; Pajula, R.L.; Andersson, L.C.; Pösö, H. 1-Aminooxy-3-aminopropane, a new and potent inhibitor of polyamine biosynthesis that inhibits ornithine decarboxylase, adenosylmethionine decarboxylase and spermidine synthase (1985), Biochem. Biophys. Res. Commun., 130, 596-602.
Organisms: Bos taurus
Inhibitors (-): 1-Aminooxy-3-aminopropane (brain enzyme, specific, no inhibition of spermine synthase, reversible, competitive with 1,4-diaminobutane)
Ki: 0.0023 mM for 1-Aminooxy-3-aminopropane
Source tissue: brain

Tang, K.C.; Pegg, A.E.; Coward, J.K. Specific and potent inhibition of spermidine synthase by the transition-state analog, S-adenosyl-3-thio-1,8-diaminooctane (1980), Biochem. Biophys. Res. Commun., 96, 1371-1377.
Organisms: Rattus norvegicus
Inhibitors (-): S-Adenosyl-1,8-diamino-3-thiooctane (specific and more potent inhibitor than the corresponding fully-charged methyl sulfonium salt; transition-state analogue, potent inhibition)
Source tissue: prostate gland

Samejima, K.; Nakazawa, Y. Action of decarboxylated S-adenosylmethionine analogs in the spermidine-synthesizing system from rat prostate (1980), Arch. Biochem. Biophys., 201, 241-246.
Organisms: Rattus norvegicus, Rattus norvegicus Sprague Dawley
Protein: male Sprague Dawley strain [Rattus norvegicus, Rattus norvegicus Sprague Dawley]
Natural substrates and products: S-adenosyl-3-methylthio-1-propylamine + 1,4-diaminobutane -> 5'-methylthioadenosine + spermidine [Rattus norvegicus]
Substrates and products: S-5'-deoxyadenosyl-5'-3-butylthiopropylamine + 1,4-diaminobutane -> ? [Rattus norvegicus]; S-5'-deoxyadenosyl-5'-3-ethylthiopropylamine + 1,4-diaminobutane -> ? [Rattus norvegicus, Rattus norvegicus Sprague Dawley]; S-5'-deoxyadenosyl-5'-3-propylthiopropylamine + 1,4-diaminobutane -> ? [Rattus norvegicus, Rattus norvegicus Sprague Dawley]; S-adenosyl-(5')-3-methylthio-1-propylamine + 1,4-diamino-2-butene -> N-3-aminopropyl-1,4-diamino-2-butene + 5'-methylthioadenosine (product: forms with a low yield) [Rattus norvegicus]; S-adenosyl-(5')-3-methylthio-1-propylamine + 1,4-diamino-2-butene -> 5'-methylthioadenosine + N-3-aminopropyl-1,4-diamino-2-butene (product: in a lower yield than with the natural combination) [Rattus norvegicus]; S-adenosyl-(5')-3-methylthio-1-propylamine + 1,4-diaminobutane -> 5'-methylthioadenosine + spermidine (the enzyme transfers only the aminopropyl group, not an aminoethyl or aminobutyl groups) [Rattus norvegicus, Rattus norvegicus Sprague Dawley]; S-adenosyl-(5')-3-methylthio-1-propylamine + 1,4-diaminobutane -> 5'-methylthioadenosine + spermidine (sulfonium analogs must carry the aminopropyl group to qualify as a substrate) [Rattus norvegicus, Rattus norvegicus Sprague Dawley]; S-adenosyl-(5')-3-methylthio-1-propylamine + 1,4-diaminobutane -> 5'-methylthioadenosine + spermidine (analogues of decarboxylated S-adenosylmethionine act as propylamine donors) [Rattus norvegicus, Rattus norvegicus Sprague Dawley]
Inhibitors (-): cadaverine (weak) [Rattus norvegicus]; S-5'-Deoxyadenosyl(5')-2-ethylthioethylamine (uncompetitive with S-adenosyl-3-methylthio-1-propylamine at high concentrations but competitive with S-5'-deoxyadenosyl-5'-3-ethylthiopropylamine) [Rattus norvegicus]; S-5'-Deoxyadenosyl(5')-2-methylthioethylamine (the most potent inhibitor, competitive with decarboxylated S-adenosylmethionine and S-5'-deoxyadenosyl-(5')-3-ethylthiopropylamine) [Rattus norvegicus]; S-5'-Deoxyadenosyl(5')-2-thioethylamine (weak) [Rattus norvegicus]; S-5'-Deoxyadenosyl(5')-3-butylthiopropylamine (weak) [Rattus norvegicus]; S-5'-deoxyadenosyl(5')-3-thiopropylamine (weak) [Rattus norvegicus]; S-5'-Deoxyadenosyl(5')-4-methylthiobutylamine (weak) [Rattus norvegicus]; S-5'-Deoxyadenosyl(5')-4-thiobutylamine (uncompetitive with S-Adenosyl-3-methylthio-1-propylamine) [Rattus norvegicus]
Ki: 0.00026 mM for S-5'-deoxyadenosyl-(5')-2-methylthioethylamine (0.0035-0.007 mM) [Rattus norvegicus]; 0.0011 mM for S-5'-deoxyadenosyl-(5')-2-methylthioethylamine (0.4 mM) [Rattus norvegicus]; 0.0015 mM for S-5'-deoxyadenosyl-(5')-2-methylthioethylamine (0.3 mM) [Rattus norvegicus]; 0.0019 mM for S-5'-deoxyadenosyl-(5')-2-methylthioethylamine (0.2 mM) [Rattus norvegicus]
Specific activity: 0.008 µmol/min/mg [Rattus norvegicus]
Source tissue: prostate gland [Rattus norvegicus]
Temperature optimum: 37 °C (assay at) [Rattus norvegicus]
Storage: 0ºC, 50% loss of activity in 2 weeks [Rattus norvegicus]
Purification: chromatography on Sephadex G-25 and DEAE-cellulose chromatography [Rattus norvegicus]; partial [Rattus norvegicus]

Hibasami, H.; Kawase, M.; Tsukada, T.; Maekawa, S.; Sakurai, M.; Nakashima, K. 2-Mercaptoethylamine, a competitive inhibitor of spermidine synthase in mammalian cells (1988), FEBS Lett., 229, 243-246.
Organisms: Rattus norvegicus, Rattus norvegicus Wistar
Protein: Wistar strain [Rattus norvegicus, Rattus norvegicus Wistar]
Inhibitors (-): 2-mercaptoethylamine (competitive with 1,4-diaminobutane, reversible, its removal restores the enzyme activity, the amino group is necessary to inhibit the enzyme) [Rattus norvegicus]; 5'-ethylthioadenosine [Rattus norvegicus]; no inhibition by 2-mercaptoethanol at 0.1 to 1 mM [Rattus norvegicus]
Ki: 0.005 mM for 2-mercaptoethylamine [Rattus norvegicus]
KM: 0.036 mM for 1,4-diaminobutane (pH 7.5, 37ºC, in the presence of 2-mercaptoethylamine) [Rattus norvegicus]
Source tissue: prostate gland (ventral) [Rattus norvegicus]
Temperature optimum: 37 °C (assay at) [Rattus norvegicus]
Purification: ammonium sulfate fractionation, chromatography on DEAE-cellulose, affinity chromatography, 265fold purified [Rattus norvegicus]

Pegg, A.E.; Bitonti, A.J.; McCann, P.P.; Coward, J.K. Inhibition of bacterial aminopropyltransferases by S-adenosyl-1,8-diamino-3-thiooctane and by dicyclohexylamine (1983), FEBS Lett., 155, 192-196.
Organisms: Escherichia coli, Pseudomonas aeruginosa, Rattus norvegicus, Serratia marcescens
Reaction and mechanism: S-adenosyl 3-(methylsulfanyl)propylamine + putrescine = S-methyl-5'-thioadenosine + spermidine (ping-pong mechanism with a propylaminated form of the enzyme as an obligatory intermediate) [Escherichia coli]; S-adenosyl 3-(methylsulfanyl)propylamine + putrescine = S-methyl-5'-thioadenosine + spermidine (single displacement reaction) [Escherichia coli, Pseudomonas aeruginosa, Serratia marcescens]
Natural substrates and products: S-adenosyl-3-methylthio-1-propylamine + 1,4-diaminobutane -> 5'-methylthioadenosine + spermidine [Escherichia coli, Rattus norvegicus, Pseudomonas aeruginosa, Serratia marcescens]
Substrates and products: S-adenosyl-(5')-3-methylthio-1-propylamine + 1,4-diaminobutane -> 5'-methylthioadenosine + spermidine [Escherichia coli, Rattus norvegicus, Pseudomonas aeruginosa, Serratia marcescens]
Inhibitors (-): Cyclohexylamine (potent inhibition, reduces the rate of spermidine synthesis by more than 90% at 0.1 mM) [Escherichia coli, Pseudomonas aeruginosa, Serratia marcescens]; Cyclohexylamine [Rattus norvegicus]; S-Adenosyl-1,8-diamino-3-thiooctane (competitive with 1,4-diaminobutane, potent inhibition, stronger than dicyclohexylamine in vitro, but not in vivo, at concentrations of S-adenosyl-3-methylthio-1-propylamine and 1,4-diaminobutane higher than those normally present in vivo. At concentration of substrates that approximate in vivo conditions, more than 20fold stronger inhibition) [Escherichia coli, Pseudomonas aeruginosa, Rattus norvegicus, Serratia marcescens]
Ki: 0.000008 mM for S-Adenosyl-1,8-diamino-3-thiooctane (prostate) [Rattus norvegicus]; 0.00005 mM for S-Adenosyl-1,8-diamino-3-thiooctane [Escherichia coli]
KM: 0.09 mM for 1,4-diaminobutane (pH 7.5, 37ºC) [Escherichia coli]; 0.2 mM for 1,4-diaminobutane [Rattus norvegicus]; 0.2 mM for 1,4-diaminobutane (pH 7.5, 37ºC) [Escherichia coli]
Source tissue: prostate gland [Rattus norvegicus]
Temperature optimum: 37 °C (assay at) [Escherichia coli, Rattus norvegicus, Pseudomonas aeruginosa, Serratia marcescens]
Purification: ventral prostate [Rattus norvegicus]

Sindhu, R.K.; Cohen, S.S. Putrescine aminopropyltransferase (spermidine synthase) of Chinese Cabbage (1983), Methods Enzymol., 94, 279-285.
Organisms: Brassica rapa subsp. pekinensis, Escherichia coli
Protein: Chinese cabbage, var Pak Choy [Brassica rapa subsp. pekinensis]
Reaction and mechanism: S-adenosyl 3-(methylsulfanyl)propylamine + putrescine = S-methyl-5'-thioadenosine + spermidine (first discovered) [Escherichia coli]
Natural substrates and products: S-adenosyl-3-methylthio-1-propylamine + 1,4-diaminobutane -> 5'-methylthioadenosine + spermidine [Escherichia coli, Brassica rapa subsp. pekinensis]
Substrates and products: S-adenosyl-(5')-3-methylthio-1-propylamine + 1,4-diaminobutane -> 5'-methylthioadenosine + spermidine [Escherichia coli, Brassica rapa subsp. pekinensis]
Specific activity: 1.28 µmol/min/mg [Brassica rapa subsp. pekinensis]
Source tissue: leaf [Brassica rapa subsp. pekinensis]
Molecular weight: 81000 Da (gel filtration) [Brassica rapa subsp. pekinensis]
pH optimum: at a given pH, the activity of the enzyme in Tris buffer is lower than in phosphate or Gly-NaOH buffers [Brassica rapa subsp. pekinensis]; 8.8 (in Gly-NaOH buffer) [Brassica rapa subsp. pekinensis]
Temperature optimum: 37 °C (assay at) [Escherichia coli, Brassica rapa subsp. pekinensis]
pH stability: 6 (no activity detected in phosphate buffer) [Brassica rapa subsp. pekinensis]; 10 (no activity detected in Gly-NaOH buffer) [Brassica rapa subsp. pekinensis]
Stability: dialysis against glycine-NaOH buffer, pH 8.8 inactivates [Brassica rapa subsp. pekinensis]; DTT and/or EDTA do not stabilize [Brassica rapa subsp. pekinensis]; heat-inactivated enzyme preparation does not restore the activity [Brassica rapa subsp. pekinensis]
Storage: -15°C, disrupted protoplasts lose more than 90% of activity within 1 week [Brassica rapa subsp. pekinensis]; -20°C, about 30% loss of activity in the final enzyme preparation within 1 month [Brassica rapa subsp. pekinensis]; -20ºC, stable after the acetone precipitation [Brassica rapa subsp. pekinensis]
Purification: streptomycin and ammonium sulfate fractionation, acetone precipitation and chromatography on Sephadex G-100, 160fold purified [Brassica rapa subsp. pekinensis]